Relations of Homo sapiens ZNF586 in Comparative Toxicogenomics Database, through Pathway Commons

ZNF586 is affected by 2,3,7,8-tetrachlorodibenzodioxine [PMID 29704546]; 4,4'-sulfonyldiphenol [PMID 31601247]; CH-223191 [PMID 29704546]; N(alpha)-methyl-L-tryptophan [PMID 31054353]; Selenium [PMID 19244175]; Vitamin E [PMID 19244175]; aflatoxin M1 [PMID 30928695]; azoxystrobin [PMID 33512557]; benzo[a]pyrene [PMID 27901495]; benzo[a]pyrene diol epoxide I [PMID 19150397]; crocidolite asbestos [PMID 25351596]; decabromodiphenyl ether [PMID 24834073]; leflunomide [PMID 28988120]; nickel atom [PMID 25583101]; rotenone [PMID 33512557]; silicon dioxide [PMID 25351596]; temozolomide [PMID 31758290]; valproic acid [PMID 29154799].